Organism: Bos taurus
Type: enzyme
General function: Involved in ARF GTPase activator activity
Specific function: GTPase-activating protein (GAP) for ADP ribosylation factor 1 (ARF1). Hydrolysis of ARF1-bound GTP may lead to dissociation of coatomer from Golgi-derived membranes to allow fusion with target membranes (By similarity).

## Associated metabolites
Zinc

Protein: ADP-ribosylation factor GTPase-activating protein 3 (gene ARFGAP3, UniProt Q17R07, BMDBP02303)